Curated chemical-gene interactions, Comparative Toxicogenomics Database
Organism: Gallus gallus

The compound results in increased methylation of protein:
- LYZ, RNASE1 (PMID 10981816)

Compound: methyl iodide (MeSH C014055)
